MNXR123702: 4alpha-formyl-5alpha-cholesta-8-en-3beta-ol 4-hydroxylase

Reaction: 4alpha-formyl-5alpha-cholest-8-en-3beta-ol + 2 a reduced b-type cytochrome + O2 = 4alpha-carboxy-5alpha-cholest-8-ene-3beta-ol + 2 an oxidized b-type cytochrome + H2O
Not balanced or not checked.
Compounds:
- 4alpha-formyl-5alpha-cholest-8-en-3beta-ol (MNXM1103809; chebi:87054), C28H46O2, charge 0, SMILES CC(C)CCC[C@@H](C)[C@H]1CC[C@H]2C3=C(CC[C@]12C)[C@@]1(C)CC[C@H](O)[C@@H](C=O)[C@@H]1CC3
- a reduced b-type cytochrome (MNXM726611; metacycM:Cytochromes-B-Reduced), C34H30FeN4O4*, charge -2, SMILES [*][Fe-2]123N4C5=CC6=[N+]1C(=CC1=C(C=C)C(C)=C(C=C7C(C)=C(CCC(=O)[O-])C(=[N+]72)C=C4C(CCC(=O)[O-])=C5C)N13)C(C)=C6C=C
- O2 (MNXM735438; chebi:15379), O2, charge 0, SMILES O=O
- 4alpha-carboxy-5alpha-cholest-8-ene-3beta-ol (MNXM726071; chebi:87055), C28H45O3, charge -1, SMILES CC(C)CCC[C@@H](C)[C@H]1CC[C@H]2C3=C(CC[C@]12C)[C@@]1(C)CC[C@H](O)[C@@H](C(=O)[O-])[C@@H]1CC3
- an oxidized b-type cytochrome (MNXM726594; metacycM:Cytochromes-B-Oxidized), C34H30FeN4O4*, charge -1, SMILES [*][Fe-]123N4C5=CC6=[N+]1C(=CC1=C(C=C)C(C)=C(C=C7C(C)=C(CCC(=O)[O-])C(=[N+]72)C=C4C(CCC(=O)[O-])=C5C)N13)C(C)=C6C=C
- H2O (WATER; mnx:WATER), H2O, charge 0, SMILES [H]O[H]

The same reaction in each source database:
- MetaCyc RXN66-22 (4alpha-formyl-5alpha-cholesta-8-en-3beta-ol 4-hydroxylase): 4alpha-formyl-5alpha-cholesta-8-en-3beta-ol + dioxygen + 2 a ferrocytochrome b5 + H+ => 4alpha-carboxy-5alpha-cholesta-8-en-3beta-ol + H2O + 2 a ferricytochrome b5
